# Butetamate (INN)
KEGG drug D07597
Also called: Butethamate

Properties:
  Formula: C16H25NO2
  Exact mass: 263.1885
  Mol weight: 263.37

Efficacy:
  Antispasmodic, Bronchodilator

Comment:
  Chemical structure group: DG02930

Cross-references:
  CAS: 14007-64-8
  PubChem: 51091908
  LigandBox: D07597
  J-GLOBAL: J8.470K
